Relations of Homo sapiens PAX3 in PhosphoSitePlus, through Pathway Commons

PAX3 has its phosphorylation controlled by CSNK2A1 [PMID 18708529, 19904978, 25821947, 25850435].